Organism: Homo sapiens
Type: enzyme
EC: 2.7.10.2
Location: Nucleus; Cytoplasm
General function: Involved in protein kinase activity
Specific function: Tyrosine kinase of the non-receptor type. Probably performs an important function, perhaps in regulatory processes such as cell cycle control
Domains: SH2 (PF00017), Pkinase_Tyr (PF07714), FCH (PF00611)

Associated metabolites
Adenosine triphosphate; ADP; Lipopolysaccharide

Gene Ontology
Function: protein kinase activity; protein tyrosine kinase activity; non-membrane spanning protein tyrosine kinase activity; protein binding; atp binding; adenyl ribonucleotide binding; adenyl nucleotide binding; purine nucleoside binding; nucleoside binding; kinase activity; transferase activity, transferring phosphorus-containing groups; transferase activity; binding; catalytic activity
Process: peptidyl-tyrosine phosphorylation; protein amino acid phosphorylation; phosphorylation; phosphate metabolic process; phosphorus metabolic process; cellular metabolic process; metabolic process

References
PMID 14702039, PMID 18691976, PMID 19369195, PMID 18083107, PMID 17389395, PMID 17344846, PMID 17192257, PMID 8247543, PMID 2156206, PMID 2725517, PMID 1990274, PMID 1651563

Protein: Tyrosine-protein kinase Fer (gene FER, UniProt P16591, HMDBP01496, locus 5q21); also called Proto-oncogene c-Fer, Tyrosine kinase 3, p94-Fer